Pathway figure: Caspase-1 Activation via Rho GTPases: A Common Theme in Mucosal Infections?
Paper: Caspase-1 Activation via Rho GTPases: A Common Theme in Mucosal Infections?. Andreas J. Müller, et al. PLoS Pathog. 2010 Feb;6(2):e1000795. PMC2829067, F1
Candidate Homo sapiens genes, from OCR of the figure and alias matching: RAC1, CDC42, AIM2, NOD2, IL1B, RHOA
Candidate Mus musculus genes, from OCR of the figure and alias matching: Rac1, Cdc42, Aim2, Naip1, Nod2, Naip3, Naip5, Rhoa, Pt

Caption: (A) Cytosolic microbe-associated molecular patterns and danger signals are detected and integrated by an array of inflammasome components converging at the activation of caspase-1 , –. In addition to the already known stimuli for inflammasome activation (left, red), a pathway involving S. Typhimurium SopE and Rho GTPases (right, blue) has been described recently . (B) Comparison of the virulence mechanisms of Salmonella spp., Shigella spp., and Citrobacter/EPEC. The effector proteins injected can act both directly on the actin polymerization as well as via the activation of Rho GTPases –. (C) Comparison of pathologies in different animal models of Salmonella, Shigella, and Citrobacter/EPEC infection. The region of the strongest pathology and the most important pathological changes in each model is indicated in red. Representative images for the macroscopic and histological changes in the respective animal models can be found in references –.
